GABARAPL2: pathway-derived functional interactions
Reactome functional interaction network. Organism: Homo sapiens.

GABARAPL2 is acted on by [activation] BECN1, CHMP2A, CHMP2B, CHMP3, CHMP4A, CHMP4B, CHMP4C, CHMP6, CHMP7, PIK3C3, PIK3R4, UVRAG.
GABARAPL2 is acted on by [catalysis] ATG4B.
GABARAPL2 is functionally linked, without direction, to [same complex, shared input] TBC1D25.
GABARAPL2 is functionally linked, without direction, to [shared input] ATG7.